EC 1.13.11.24: quercetin 2,3-dioxygenase (BRENDA) (part 1 of 2)
Synonyms: 2,3-QD, 2,3QD, 2,4-QD, Co-QDO, Co-QueD, Cu2+-containing 2,4-QD, cupin domain-containing protein, Fe-QDO, Fe-QueD, flavonol 2,4-dioxygenase, flavonol 2,4-oxygenase, manganese quercetin 2,3-dioxygenase, manganese quercetin dioxygenase, Mn-QDO, Mn-QueD, Ni-QueD, nickel quercetinase, pirin, QDO, QdoI, QueD, quercetin 2,4-dioxygenase, quercetin dioxygenase, quercetinase, type III extradiol dioxygenase, VdQase, YxaG
MetaCyc pathways: rutin degradation

Brown, S.B.; Rajananda, V.; Holroyd, J.A.; Evans, E.G.V. A study of the mechanism of quercetin oxygenation by 18O labelling. A comparison of the mechanism with that of haem degradation (1982), Biochem. J., 205, 239-244.
Organisms: Aspergillus flavus
Protein: grown on rutin
Natural substrates and products: quercetin + O2 -> 2-protocatechoylphloroglucinolcarboxylate + CO (quercetin is a flavonol)
Substrates and products: quercetin + O2 -> 2-protocatechoylphloroglucinolcarboxylate + CO
Localisation: extracellular
Storage: 4°C, stable for several weeks
Purification: partially

Vanneste, W.H.; Zuberbuhler, A. Copper-containing oxygenases (1974), Mol. Mech. Oxygen Activ. (Hayaishi, O., ed.) Academic Press, New York, , 371-404.
Organisms: Aspergillus flavus
Natural substrates and products: quercetin + O2 -> 2-protocatechoylphloroglucinolcarboxylate + CO
Metals and ions: Cu (probably belongs to the nonblue class, two atoms per molecule of enzyme)
Inhibitors (-): ethylxanthate
Localisation: extracellular
Post-translational modification: glycoprotein (containing 27.5% carbohydrate)
Molecular weight: 110000 Da

Oka, T.; Simpson, J.; Krishnamurty, H.G. Degradation of rutin by Aspergillus flavus. Studies on specificity, inhibition, and possible reaction mechanism of quercetinase (1972), Can. J. Microbiol., 18, 493-508.
Organisms: Aspergillus flavus
Protein: grown on rutin
Natural substrates and products: quercetin + O2 -> 2-protocatechoylphloroglucinolcarboxylate + CO
Inhibitors (-): 2-mercaptoethanol; 3-hydroxyflavone (competitive inhibition); 8-hydroxyquinoline (at 1 mM or more); alpha-alpha'-dipyridyl (at 1 mM or more); alpha-naphthoquinoline; diethyldithiocarbamate (at microM concentrations or less); Dithiol (at microM concentrations or less); dithiothreitol; Dithizone (at microM concentrations or less); ethylxanthate (competitive inhibition, at microM concentrations or less); morin (competitive inhibition); o-phenanthroline (at 1 mM or more); Quinoline; Sodium dithionite
Ki: 0.00027 mM for ethylxanthate; 0.034 mM for 8-hydroxyquinoline; 0.11 mM for alpha-naphthoquinoline; 0.115 mM for o-phenanthroline; 0.745 mM for alpha-alpha'-dipyridyl; 1.55 mM for Quinoline
Localisation: extracellular

Oka, T.; Simpson, F.J.; Child, J.J.; Mills, S.C. Degradation of rutin by Aspergillus flavus. Purification of the dioxygenase, querecetinase (1971), Can. J. Microbiol., 17, 111-118.
Organisms: Aspergillus flavus, Aspergillus flavus PRL 1805
Protein: PRL 1805 [Aspergillus flavus, Aspergillus flavus PRL 1805]
Natural substrates and products: quercetin + O2 -> 2-protocatechoylphloroglucinolcarboxylate + CO [Aspergillus flavus, Aspergillus flavus PRL 1805]
KM: 0.0052 mM for quercetin [Aspergillus flavus]; 0.12 mM for oxygen [Aspergillus flavus]
Specific activity: 180 µmol/min/mg [Aspergillus flavus]
Localisation: extracellular [Aspergillus flavus]
Post-translational modification: glycoprotein (containing 27.5% carbohydrate) [Aspergillus flavus]
Molecular weight: 110000 Da (low speed sedimentation) [Aspergillus flavus]

Oka, T.; Simpson, F.J. Quercetinase, a dioxygenase containing copper (1971), Biochem. Biophys. Res. Commun., 43, 1-5.
Organisms: Aspergillus flavus
Protein: grown on rutin
Natural substrates and products: quercetin + O2 -> 2-protocatechoylphloroglucinolcarboxylate + CO
Metals and ions: Cu (probably belongs to the nonblue class, two atoms per molecule of enzyme); Cu (cupric ion)
Inhibitors (-): 8-hydroxyquinoline; diethyldithiocarbamate; Diphenylthiocarbazone; ethylxanthate; Toluene-3,4-dithiol
Post-translational modification: glycoprotein
Molecular weight: 111400 Da (gel filtration)

Krishnamurty, H.G.; Simpson, F.J. Degradation of rutin by Aspergillus flavus. Studies with oxygen 18 on the action of a dioxygenase on quercetin (1970), J. Biol. Chem., 245, 1467-1471.
Organisms: Aspergillus flavus
Protein: grown on rutin
Natural substrates and products: quercetin + O2 -> 2-protocatechoylphloroglucinolcarboxylate + CO

Hund, H.K.; Breuer, J.; Lingens, F.; Huttermann, J.; Kappl, R.; Fetzner, S. Flavonol 2,4-dioxygenase from Aspergillus niger DSM 821, a type 2 CuII-containing glycoprotein (1999), Eur. J. Biochem., 263, 871-878.
Organisms: Aspergillus niger
Protein: DSM 821, grown on rutin
Natural substrates and products: quercetin + O2 -> 2-protocatechoylphloroglucinolcarboxylate + CO
Metals and ions: Cu (1-1.6 mol per mol enzyme, nonblue type 2 Cu2+ protein)
Inhibitors (-): diethyldithiocarbamate; kojic acid
KM: 0.0066 mM for quercetin
Specific activity: 55.7 µmol/min/mg
Post-translational modification: glycoprotein (N-linked oligo-mannose type glycan chains, 46-54% carbohydrate)
Subunits: trimer (alpha 1 * 69574 + beta 1 * 51733 + gamma 1 * 26510, MALDI-TOF)
Molecular weight: 26510 Da (alpha 1 * 69574 + beta 1 * 51733 + gamma 1 * 26510, MALDI-TOF); 51733 Da (alpha 1 * 69574 + beta 1 * 51733 + gamma 1 * 26510, MALDI-TOF); 69574 Da (alpha 1 * 69574 + beta 1 * 51733 + gamma 1 * 26510, MALDI-TOF); 135000 Da (gel filtration)
pH range: 2-6 (Britton-Robinson buffer, composed of H3PO4, acetic acid, H3BO3); 5.5-6.7 (50 mM MES buffer)
Temperature optimum: 40 °C
Storage: stable at -20°C

Steiner, R.A.; Kooter, I.M.; Dijkstra, B.W. Functional analysis of the copper-dependent quercetin 2,3-dioxygenase. 1. Ligand-induced coordination changes probed by X-ray crystallography: inhibition, ordering effect, and mechanistic insights (2002), Biochemistry, 41, 7955-7962.
Organisms: Aspergillus japonicus
Protein: Q7SIC2

Kooter, I.M.; Steiner, R.A.; Dijkstra, B.W.; van Noort, P.I.; Egmond, M.R.; Huber, M. EPR characterization of the mononuclear Cu-containing Aspergillus japonicus quercetin 2,3-dioxygenase reveals dramatic changes upon anaerobic binding of substrates (2002), Eur. J. Biochem., 269, 2971-2979.
Organisms: Aspergillus japonicus
Protein: IFO-4408, grown on quercetin
Natural substrates and products: quercetin + O2 -> 2-protocatechoylphloroglucinolcarboxylate + CO
Metals and ions: Cu (0.8 mol per mol enzyme)
Specific activity: 90 µmol/min/mg
Cloning: expressed in Aspergillus awamori

Steiner, R.A.; Meyer-Klaucke, W.; Dijkstra, B.W. Functional analysis of the copper-dependent quercetin 2,3-dioxygenase. 2. X-ray absorption studies of native enzyme and anaerobic complexes with the substrates quercetin and myricetin (2002), Biochemistry, 41, 7963-7968.
Organisms: Aspergillus japonicus
Protein: Q7SIC2
Natural substrates and products: quercetin + O2 -> 2-protocatechoylphloroglucinolcarboxylate + CO
Substrates and products: myricetin + O2 -> ?
Metals and ions: Cu (Cu2+)

Gopal, B.; Madan, L.L.; Betz, S.F.; Kossiakoff, A.A. The crystal structure of a quercetin 2,3-dioxygenase from Bacillus subtilis suggests modulation of enzyme activity by a change in the metal ion at the active site(s) (2005), Biochemistry, 44, 193-201.
Organisms: Bacillus subtilis
Protein: qdoI (P42106)
Reaction and mechanism: quercetin + O2 = 2-(3,4-dihydroxybenzoyloxy)-4,6-dihydroxybenzoate + CO + H+ (structure-function analysis of the active site)
Metals and ions: Iron (different coordination geometry in the two active sites of the dimer)
Subunits: dimer (crystallization data)

Fittipaldi, M.; Steiner, R.A.; Matsushita, M.; Dijkstra, B.W.; Groenen, E.J.; Huber, M. Single-crystal EPR study at 95 GHz of the type 2 copper site of the inhibitor-bound quercetin 2,3-dioxygenase (2003), Biophys. J., 85, 4047-4054.
Organisms: Aspergillus japonicus
Protein: Q7SIC2
Reaction and mechanism: quercetin + O2 = 2-(3,4-dihydroxybenzoyloxy)-4,6-dihydroxybenzoate + CO + H+ (EPR study, mechanism, N of His112 is the axial ligand of type II copper site)
Metals and ions: copper (type II site)
Inhibitors (-): diethyldithiocarbamate

Siegbahn, P.E. Hybrid DFT study of the mechanism of quercetin 2,3-dioxygenase (2004), Inorg. Chem., 43, 5944-5953.
Organisms: Aspergillus japonicus
Reaction and mechanism: quercetin + O2 = 2-(3,4-dihydroxybenzoyloxy)-4,6-dihydroxybenzoate + CO + H+ (hybrid density functional theory study on mechanism, dioxygen attack on copper is energetically preferred)

van den Bosch, M.; Swart, M.; van Gunsteren, W.F.; Canters, G.W. Simulation of the substrate cavity dynamics of quercetinase (2004), J. Mol. Biol., 344, 725-738.
Organisms: Aspergillus japonicus
Protein: Q7SIC2
Reaction and mechanism: quercetin + O2 = 2-(3,4-dihydroxybenzoyloxy)-4,6-dihydroxybenzoate + CO + H+ (study on mobility and flexibility of substrate cavity, molecular dynamics simulations)
Metals and ions: copper (single Cu(II) ion in active site)

Iacazio, G. Increased quercetinase production by Penicillium olsonii using fractional factorial design (2005), Process Biochem., 40, 379-384.
Organisms: Penicillium olsonii
Protein: medium improvement for production of enzyme
Source tissue: culture supernatant
Application: synthesis (optimization of enzyme production by variation of rutin concentration, nitrogen source and concentration, salt and metal salt concentration, yeast extract concentration and pH value. six-fold improvement of enzyme activity reaching a maximum activity of 0.000708 mM per min and ml of culture supernatant)

Barney, B.M.; Schaab, M.R.; LoBrutto, R.; Francisco, W.A. Evidence for a new metal in a known active site: purification and characterization of an iron-containing quercetin 2,3-dioxygenase from Bacillus subtilis (2004), Protein Expr. Purif., 35, 131-141.
Organisms: Bacillus subtilis
Protein: expression in Escherichia coli
Substrates and products: quercetin + O2 -> 2-protocatechoylphloroglucinolcarboxylate + CO
Activators (+): Tiron (0.8 mM, 25% activation)
Inhibitors (-): 1,10-phenanthroline (0.21 mM, 46% residual activity); 2,2'-dipyridyl (0.18 mM, 57% residual activity); diethyldithiocarbamate (89 mM, 62% residual activity); EDTA (94 mM, 94% residual activity); kojic acid (5 mM, 50% residual activity); O-ethylxanthate (6 mM, 51% residual activity)
KM: 0.0008 mM for quercetin (pH 7.5, 25°C)
Specific activity: 1.5 µmol/min/mg (25°C, pH 7.5)
Subunits: x * 37640, MALDI-TOF, SDS-PAGE
Molecular weight: 37640 Da (x * 37640, MALDI-TOF, SDS-PAGE)
pH optimum: 7.5
pI: 4.9 (calculated)
pH stability: 5 (precipitates below)
Stability: storage in buffer, loss of 25% of activity during 48 h, high concentrations of ammonium chloride stabilize, ascorbic acid and cysteine do not
Names used: YxaG

Schaab, M.R.; Barney, B.M.; Francisco, W.A. Kinetic and spectroscopic studies on the quercetin 2,3-dioxygenase from Bacillus subtilis (2006), Biochemistry, 45, 1009-1016.
Organisms: Bacillus subtilis
Substrates and products: quercetin + O2 -> 2-(3,4-dihydroxybenzoyloxy)-4,6-dihydroxybenzoate + CO + H+
Metals and ions: Co2+ (Co2+ salt addition increases the activity of quercetin 2,3-dioxygenase 24fold. The Escherichia coli cultures were grown at 37°C and 200 rpm for 6 h, induced with isopropyl beta-D-thiogalactopyanoside to a final concentraton of 50 mg/l in the presence of 10 microM CoCl2, and allow to grow additional 4 h at 25°C. The protein contains 0.65-0.8 atom of cobalt and 0.1 atom of iron per subunit.); Cu2+ (Cu2+ salt addition increases the activity of quercetin 2,3-dioxygenase 1.4fold. The Escherichia coli cultures were grown at 37°C and 200 rpm for 6 h, induced with isopropyl beta-D-thiogalactopyanoside to a final concentraton of 50 mg/l in the presence of 10 microM CuCl2, and allow to grow additional 4 h at 25°C.); Mn2+ (Mn2+ salt addition increases the activity of quercetin 2,3-dioxygenase 35fold. The Escherichia coli cultures were grown at 37°C and 200 rpm for 6 h, induced with isopropyl beta-D-thiogalactopyanoside to a final concentraton of 50 mg/l in the presence of 10 microM MnSO4, and allow to grow additional 4 h at 25°C. The protein containes 1.6-1.9 atoms of Mn/subunit.); Cd2+ does not increase the activity of quercetin 2,3-dioxygenase. The Escherichia coli cultures were grown at 37°C and 200 rpm for 6 h, induced with isopropyl beta-D-thiogalactopyanoside to a final concentraton of 50 mg/l in the presence of 10 microM CdCl2, and allow to grow additional 4 h at 25°C.; Fe2+ does not increase the activity of quercetin 2,3-dioxygenase. The Escherichia coli cultures were grown at 37°C and 200 rpm for 6 h, induced with isopropyl beta-D-thiogalactopyanoside to a final concentraton of 50 mg/l in the presence of 10 microM FeCl2, and allow to grow additional 4 h at 25°C.; Zn2+ does not increase the activity of quercetin 2,3-dioxygenase. The Escherichia coli cultures were grown at 37°C and 200 rpm for 6 h, induced with isopropyl beta-D-thiogalactopyanoside to a final concentraton of 50 mg/l in the presence of 10 microM ZnSO4, and allow to grow additional 4 h at 25°C.; Ni2+ (Ni2+ salt addition increases the activity of quercetin 2,3-dioxygenase 2.6fold. The Escherichia coli cultures were grown at 37°C and 200 rpm for 6 h, induced with isopropyl beta-D-thiogalactopyanoside to a final concentraton of 50 mg/l in the presence of 10 microM NiCl2, and allow to grow additional 4 h at 25°C.)
Activators (+): DTT (Co QueD: 110% activity remains after 15 min incubation with 1 mM reagent); EDTA (Co QueD: 110% activity remains after 15 min incubation with 1 mM reagent); NaN3 (Co QueD: 110% activity remains after 15 min incubation with 1 mM reagent, Mn QueD = 100% activity remains after 15 min incubation with 1 mM reagent); Sodium ascorbate (Co QueD: 110% activity remains after 15 min incubation with 1 mM reagent)
Inhibitors (-): diethyldithiocarbamate (Co QueD: 90% activity remains after 15 min incubation with 1 mM reagent, Mn QueD: 84% activity remains after 15 min incubation with 1 mM reagent); DTT (Mn QueD: 96% activity remains after 15 min incubation with 1 mM reagent); EDTA (Mn QueD: 90% activity remains after 15 min incubation with 1 mM reagent); H2O2 (Co QueD: 93% activity remains after 15 min incubation with 1 mM reagent, Mn QueD: 82% activity remains after 15 min incubation with 1 mM reagent); kojic acid (Co QueD: 92% activity remains after 15 min incubation with 1 mM reagent, Mn QueD: 100% activity remains after 15 min incubation with 1 mM reagent); NaCN (Co QueD: 91% activity remains after 15 min incubation with 1 mM reagent, Mn QueD: 89% activity remains after 15 min incubation with 1 mM reagent); O-ethylxanthic acid (Co QueD: 69% activity remains after 15 min incubation with 1 mM reagent, Mn QueD: 100% activity remains after 15 min incubation with 1 mM reagent); Sodium ascorbate (Mn QueD: 80% activity remains after 15 min incubation with 1 mM reagent)
KM: 0.004 mM for quercetin (Mn quercetin 2,3-dioxygenase (1.8 atoms Mn/subunit)); 0.0052 mM for quercetin (Fe quercetin 2,3-dioxygenase); 0.0075 mM for quercetin (Co quercetin 2,3-dioxygenase (0.65 atoms Co/subunit)); 0.079 mM for oxygen (Co quercetin 2,3-dioxygenase (0.65 atoms Co/subunit)); 0.09 mM for oxygen (Mn quercetin 2,3-dioxygenase (1.8 atoms Mn/subunit)); 0.15 mM for oxygen (Fe quercetin 2,3-dioxygenase)
kcat: 0.65 s-1 for quercetin (Fe quercetin 2,3-dioxygenase); 6.7 s-1 for quercetin (Co quercetin 2,3-dioxygenase (0.65 atoms Co/subunit)); 25 s-1 for quercetin (Mn quercetin 2,3-dioxygenase (1.8 atoms Mn/subunit))
pH range: pH profiles are determined spectrophotometrically on a Hp 8453 photodiode array spectrophotometer
pI: pKa determined from the Vmax profile is 5.6. The pKa determined from the Vmax/KM pH profile is 5.8.
Cloning: expressed in Escherichia coli BL21(DE3)
Purification: DEAE-Sephacel column equilibrated with 50 mM Tris.HCl, pH 7.5, and eluted with a NaCl gradient (0-600 mM). Ultrogel ACA 34 column, eluted with 50 mM Tris.HCl, pH 7.5, and 100 mM Nacl. DEAE-Sepharose column equilibrated with 50 mM Tris.HCl, pH 7,5, eluted with a gradient of NaCl (100-500 mM).
Names used: QueD; quercetinase

Merkens, H.; Sielker, S.; Rose, K.; Fetzner, S. A new monocupin quercetinase of Streptomyces sp. FLA: identification and heterologous expression of the queD gene and activity of the recombinant enzyme towards different flavonols (2007), Arch. Microbiol., 187, 475-487.
Organisms: Streptomyces sp., Streptomyces sp. FLA / DSM 41951
Protein: queD (A2VA43) [Streptomyces sp., Streptomyces sp. FLA / DSM 41951]
Substrates and products: fisetin + O2 -> ? (i.e. 3,7,3',4'-tetrahydroxyflavone, 23% of the activity with quercetin) [Streptomyces sp., Streptomyces sp. FLA / DSM 41951]; galangin + O2 -> ? (i.e. 3,5,7-trihydroxyflavone, 28% of the activity with quercetin) [Streptomyces sp., Streptomyces sp. FLA / DSM 41951]; kaempferol + O2 -> ? (i.e. 3,5,7,4'-tetrahydroxyflavone. 70% of the activity with quercetin) [Streptomyces sp.]; no activity with luteolin [Streptomyces sp., Streptomyces sp. FLA / DSM 41951]; morin + O2 -> ? (i.e. 3,5,7,2',4'-pentahydroxyflavone, 1.7% of the activity with quercetin) [Streptomyces sp.]; myricetin + O2 -> ? (i.e. 3,5,7,3',4',5'-hexahydroxyflavone. 49% of the activity with quercetin) [Streptomyces sp., Streptomyces sp. FLA / DSM 41951]; quercetin + O2 -> 2-protocatechoylphloroglucinolcarboxylate + CO [Streptomyces sp., Streptomyces sp. FLA / DSM 41951]
KM: 0.0141 mM for quercetin [Streptomyces sp.]
kcat: 1.45 s-1 for quercetin [Streptomyces sp.]
Subunits: x * 23041, calculated from sequence [Streptomyces sp.]
Molecular weight: 23041 Da (x * 23041, calculated from sequence) [Streptomyces sp.]; 63000 Da (gel filtration) [Streptomyces sp.]
Cloning: overexpression in Escherichia coli or in in Streptomyces lividans TK23 [Streptomyces sp.]
Purification: recombinant QueD protein with a C-terminal hexahistidine-tag [Streptomyces sp.]
Names used: QueD [Streptomyces sp.]

Tranchimand, S.; Ertel, G.; Gaydou, V.; Gaudin, C.; Tron, T.; Iacazio, G. Biochemical and molecular characterization of a quercetinase from Penicillium olsonii (2008), Biochimie, 90, 781-789.
Organisms: Penicillium olsonii
Protein: A7Y9J1
Substrates and products: fisetin + O2 -> ? (16.8% of the activity with quercetin); galangin + O2 -> ? (21% of the activity with quercetin); kaempferol + O2 -> ? (activity is 2.18fold higher than with quercetin); flavonol, morin, 3,6-dihydroxyflavone and 3,7-dihydroxyflavone are transformed at a rate of less than 1% of that found for quercetin; quercetin + O2 -> 2-(3,4-dihydroxybenzoyloxy)-4,6-dihydroxybenzoate + CO
Metals and ions: Cu (contains 0.9 copper atoms per protein)
Inhibitors (-): 1H-2-benzyl-3-hydroxy-4-oxoquinolin (competitive); diethyldithiocarbamate (100 nM, complete inhibition)
Ki: 0.004 mM for 1H-2-benzyl-3-hydroxy-4-oxoquinolin (pH 6, 25°C)
KM: 0.013 mM for kaempferol (pH 6, 25°C); 0.019 mM for quercetin (pH 6, 25°C); 0.02 mM for galangin (pH 6, 25°C); 0.085 mM for fisetin (pH 6, 25°C)
kcat: 33.3 s-1 for galangin (pH 6, 25°C); 56.7 s-1 for fisetin (pH 6, 25°C); 166.7 s-1 for quercetin (pH 6, 25°C); 466.7 s-1 for kaempferol (pH 6, 25°C)
Specific activity: 175 µmol/min/mg
Source tissue: culture condition:rutin-grown cell
Post-translational modification: glycoprotein (the purified enzyme is a mixture of at least four glycoforms)
Subunits: monomer (1 * 55000, SDS-PAGE)
Molecular weight: 55000 Da (1 * 55000, SDS-PAGE); 56000 Da (gel filtration)
pH optimum: 6.5 (0.1 M MES buffer)
Temperature optimum: 40 °C (quercetin oxidation)
pI: isoelectric focusing analysis of the purified enzyme reveals some heterogeneity since two major bands with apparent pI of 5.81 and 6.07 as well as two minor bands with apparent pI of 5.55 and 6.38 are observed. The purified enzyme is a mixture of at least four glycoforms
Storage: 4°C, 6 months, the enzyme retains 81% of its initial activity
Names used: quercetinase

Neznanov, N.; Kondratova, A.; Chumakov, K.M.; Neznanova, L.; Kondratov, R.; Banerjee, A.K.; Gudkov, A.V. Quercetinase pirin makes poliovirus replication resistant to flavonoid quercetin (2008), DNA Cell Biol., 27, 191-198.
Organisms: Homo sapiens
Natural substrates and products: high level of pirin leads to the resistance of poliovirus replication to quercetin by inactivating this flavonoid
Source tissue: HEK-293 cell (HeLa cells contain higher content of pirin protein than normal kidney human epithelial or HEK-293 cells); HeLa cell (HeLa cells contain higher content of pirin protein than normal kidney human epithelial or HEK-293 cells); kidney epithelial cell (HeLa cells contain higher content of pirin protein than normal kidney epithelial or HEK-293 cells)
Names used: pirin

Merkens, H.; Fetzner, S. Transcriptional analysis of the queD gene coding for quercetinase of Streptomyces sp. FLA (2008), FEMS Microbiol. Lett., 287, 100-107.
Organisms: Streptomyces sp., Streptomyces sp. FLA / DSM 41951
Protein: queD (A2VA43) [Streptomyces sp., Streptomyces sp. FLA / DSM 41951]
Natural substrates and products: quercetin + O2 -> 2-(3,4-dihydroxybenzoyloxy)-4,6-dihydroxybenzoate + CO [Streptomyces sp., Streptomyces sp. FLA / DSM 41951]
Substrates and products: quercetin + O2 -> 2-(3,4-dihydroxybenzoyloxy)-4,6-dihydroxybenzoate + CO (transcription of queD is triggered by quercetin and its 3-O-rhamnosylglucoside rutin, but not by the flavonol morin (3,5,7,2',4'-pentahydroxyflavone), the presumed quercetin degradation products protocatechuate and 2,4,6-trihydroxybenzoate or the sugars rhamnose and glucose. Quercetin-induced queD expression is not influenced by the presence of Ni(II)) [Streptomyces sp., Streptomyces sp. FLA / DSM 41951]
Names used: QueD [Streptomyces sp.]

Fiorucci, S.; Golebiowski, J.; Cabrol-Bass, D.; Antonczak, S. Molecular simulations bring new insights into flavonoid/quercetinase interaction modes (2007), Proteins, 67, 961-970.
Organisms: Aspergillus japonicus
Protein: Q7SIC2
Substrates and products: quercetin + O2 -> 2-(3,4-dihydroxybenzoyloxy)-4,6-dihydroxybenzoate + CO + H+ (the mechanism consists in four successive steps, the first one concerns addition of O2 on the C2 carbon atom, the second corresponds to the closure of the endoperoxo intermediate. In the two last steps, bonds are broken to produce the depside and carbon monoxide. Addition of dioxygen on the C2 atom (step 1) is associated to a pyramidalization at the C2 carbon atom and to a rotation of the B-ring with respect to the conjugated A-C rings. The second step is the rate limiting one and the free energy barriers characterized for the four flavonoids are very close, reaching about 24 kcal/mol. Differences in the values are not significant enough to be exploited to rationalize the nonlinear evolution of the degradation rate. Moreover, the relatively high energy value is expected to be lowered by taking into account the whole environment)
Names used: 2,3QD; quercetinase

Merkens, H.; Kappl, R.; Jakob, R.P.; Schmid, F.X.; Fetzner, S. Quercetinase QueD of Streptomyces sp. FLA, a monocupin dioxygenase with a preference for nickel and cobalt (2008), Biochemistry, 47, 12185-12196.
Organisms: Streptomyces sp., Streptomyces sp. FLA / DSM 41951
Natural substrates and products: quercetin + O2 -> 2-protocatechoylphloroglucinolcarboxylate + CO [Streptomyces sp., Streptomyces sp. FLA / DSM 41951]
Substrates and products: 3,5,7,2',4'-pentahydroxyflavone + O2 -> ? (5.5% of the activity with quercetin, Co-QueD, 0.9% of the activity with quercetin, Ni-QueD) [Streptomyces sp., Streptomyces sp. FLA / DSM 41951]; 3,5,7,3',4',5'-hexahydroxyflavone + O2 -> ? (77% of the activity with quercetin, Co-QueD, 46% of the activity with quercetin, Ni-QueD) [Streptomyces sp., Streptomyces sp. FLA / DSM 41951]; 3,5,7,4'-tetrahydroxyflavone + O2 -> ? (43% of the activity with quercetin, Co-QueD, 29% of the activity with quercetin, Ni-QueD) [Streptomyces sp., Streptomyces sp. FLA / DSM 41951]; 3,5,7-trihydroxyflavone + O2 -> ? (13% of the activity with quercetin, Co-QueD, 16% of the activity with quercetin, Ni-QueD) [Streptomyces sp., Streptomyces sp. FLA / DSM 41951]; 3,7,3',4'-tetrahydroxyflavone + O2 -> ? (35% of the activity with quercetin, Co-QueD, 15% of the activity with quercetin, Ni-QueD) [Streptomyces sp.]
Metals and ions: Co2+ (supplementing the cultures of strain FLA with CoCl2 results in 1.6fold higher quercetinase activity in crude extracts) [Streptomyces sp.]; no increase in activity is observed when Mn2+, Fe2+, Cu2+, or Zn2+ is added to the culture medium [Streptomyces sp.]; Ni2+ (supplementing the cultures of strain FLA with NiCl2 results in 6.1fold higher quercetinase activity in crude extracts) [Streptomyces sp.]
KM: 0.00096 mM for quercetin (recombinant Co-QueD, 50 mM Tris-HCl buffer pH 8) [Streptomyces sp.]; 0.00575 mM for quercetin (recombinant Ni-QueD, 50 mM Tris-HCl buffer pH 8) [Streptomyces sp.]
kcat: 7.6 s-1 for quercetin (recombinant Co-QueD, 50 mM Tris-HCl buffer pH 8) [Streptomyces sp.]; 12.5 s-1 for O2 (recombinant Co-QueD, 50 mM Tris-HCl buffer pH 8) [Streptomyces sp.]; 19 s-1 for O2 (recombinant Ni-QueD, 50 mM Tris-HCl buffer pH 8) [Streptomyces sp.]; 40.1 s-1 for quercetin (recombinant Ni-QueD, 50 mM Tris-HCl buffer pH 8) [Streptomyces sp.]
Specific activity: high specific QueD activity is found in crude cell extracts when the growth medium is supplemented with NiCl2 or CoCl2, but not when Mn2+, Fe2+, Cu2+, or Zn2+ is added, the activity of the purified QueD proteins depends strongly on the nature of the metal ion cofactor [Streptomyces sp.]; 4 µmol/min/mg (Fe-QueD) [Streptomyces sp.]; 28 µmol/min/mg (Co-QueD) [Streptomyces sp.]; 144 µmol/min/mg (Ni-QueD) [Streptomyces sp.]
Variants: E76A (site-directed mutagenesis of Ni-QueD, exhibits marginal quercetinase activity of 0.014 unit/mg, corresponding to a more than 10000fold decrease in specific activity, Glu76 of QueD is part of the strictly conserved cupin motif and thus is assumed to be a ligand to the metal center) [Streptomyces sp.]
Subunits: dimer (SDS-PAGE) [Streptomyces sp.]; trimer (3 * 23041, gel permeation chromatography) [Streptomyces sp.]
Molecular weight: 23040 Da (calculated value of the hexahistidine-tagged QueD monomer) [Streptomyces sp.]; 23041 Da (3 * 23041, gel permeation chromatography) [Streptomyces sp.]; 45000 Da (SDS-PAGE) [Streptomyces sp.]; 65000 Da (gel permeation chromatography, native Ni-QueD) [Streptomyces sp.]; 65100 Da (gel permeation chromatography, native Co-QueD) [Streptomyces sp.]
pH optimum: 8 [Streptomyces sp.]
pH range: 6-9 (50 mM MES-Tris buffer) [Streptomyces sp.]
Temperature optimum: 40 °C [Streptomyces sp.]
Cloning: expression in Escherichia coli BL21(DE3) (pLysS, pET23a-queD) as a His6-tagged protein [Streptomyces sp.]
Purification: metal chelate affinity chromatography [Streptomyces sp.]
Names used: QueD [Streptomyces sp.]; quercetinase [Streptomyces sp.]

Yadav, R.S.; Yadav, K.D. Enzymatic characteristics of quercetinases from some indigenous Aspergillus flavus strains (2008), Indian J. Biochem. Biophys., 45, 345-349.
Organisms: Aspergillus flavus, Aspergillus flavus MTCC-1783, Aspergillus flavus MTCC-1883, Aspergillus flavus MTCC-1884, Aspergillus flavus MTCC-2206, Aspergillus flavus MTCC-2456
Natural substrates and products: quercetin + O2 -> 2-protocatechoylphloroglucinolcarboxylate + CO [Aspergillus flavus, Aspergillus flavus MTCC-2456, Aspergillus flavus MTCC-1783, Aspergillus flavus MTCC-2206, Aspergillus flavus MTCC-1884, Aspergillus flavus MTCC-1883]
Substrates and products: quercetin + O2 -> 2-protocatechoylphloroglucinolcarboxylate + CO (low activity) [Aspergillus flavus, Aspergillus flavus MTCC-2456, Aspergillus flavus MTCC-1783, Aspergillus flavus MTCC-2206, Aspergillus flavus MTCC-1884, Aspergillus flavus MTCC-1883]
KM: 0.0125 mM for quercetin [Aspergillus flavus]; 0.013 mM for quercetin [Aspergillus flavus]; 0.014 mM for quercetin [Aspergillus flavus]
Localisation: extracellular [Aspergillus flavus]
Molecular weight: 55100 Da (SDS-PAGE) [Aspergillus flavus]
pH optimum: 6 [Aspergillus flavus]; 6.5 [Aspergillus flavus]
Temperature optimum: 40 °C [Aspergillus flavus]; 45 °C [Aspergillus flavus]; 50 °C [Aspergillus flavus]
Names used: quercetinase [Aspergillus flavus]

Hirooka, K.; Fujita, Y. Excess production of Bacillus subtilis quercetin 2,3-dioxygenase affects cell viability in the presence of quercetin (2010), Biosci. Biotechnol. Biochem., 74, 1030-1038.
Organisms: Bacillus subtilis, Bacillus subtilis 168
Natural substrates and products: quercetin + O2 -> 2-protocatechoylphloroglucinolcarboxylate + CO [Bacillus subtilis, Bacillus subtilis 168]
Substrates and products: fisetin + O2 -> 2-[[(3,4-dihydroxyphenyl)carbonyl]oxy]-4-hydroxybenzoate + CO (1.22% activity compared to quercetin) [Bacillus subtilis, Bacillus subtilis 168]; galangin + O2 -> 2,4-dihydroxy-6-[(phenylcarbonyl)oxy]benzoate + CO (110% activity compared to quercetin) [Bacillus subtilis, Bacillus subtilis 168]; quercetin + O2 -> 2-protocatechoylphloroglucinolcarboxylate + CO (100% activity) [Bacillus subtilis, Bacillus subtilis 168]; tamarixetin + O2 -> 2,4-dihydroxy-6-[[(3-hydroxy-4-methoxyphenyl)carbonyl]oxy]benzoate + CO (82.4% activity compared to quercetin) [Bacillus subtilis, Bacillus subtilis 168]
Metals and ions: Mn2+ (required for activity) [Bacillus subtilis]
Specific activity: 0.0012 µmol/min/mg (native enzyme, using quercetin as substrate, at 25°C, pH 7.5) [Bacillus subtilis]; 0.0276 µmol/min/mg (recombinant enzyme, using fisetin as substrate, at 25°C, pH 7.5) [Bacillus subtilis]; 1.87 µmol/min/mg (recombinant enzyme, using tamarixetin as substrate, at 25°C, pH 7.5) [Bacillus subtilis]; 2.27 µmol/min/mg (recombinant enzyme, using quercetin as substrate, at 25°C, pH 7.5) [Bacillus subtilis]; 2.49 µmol/min/mg (recombinant enzyme, using galangin as substrate, at 25°C, pH 7.5) [Bacillus subtilis]
Molecular weight: 40000 Da (about 40000 Da, SDS-PAGE) [Bacillus subtilis]
Cloning: expressed in Escherichia coli BL21(DE3) cells [Bacillus subtilis]
Purification: partial purification by ammonium sulfate precipitation and DEAE Toyopearl column chromatography [Bacillus subtilis]
Names used: QdoI [Bacillus subtilis]

Fetzner, S. Ring-cleaving dioxygenases with a cupin fold (2012), Appl. Environ. Microbiol., 78, 2505-2514.
Organisms: Aspergillus japonicus, Bacillus subtilis, Penicillium olsonii, Streptomyces sp., Streptomyces sp. FLA / DSM 41951
Natural substrates and products: the enzyme opens up two C-C bonds of the heterocyclic ring of quercetin, a widespread plant flavonol [Bacillus subtilis, Streptomyces sp., Aspergillus japonicus, Penicillium olsonii, Streptomyces sp. FLA / DSM 41951]; quercetin + O2 -> 2-(3,4-dihydroxybenzoyloxy)-4,6-dihydroxybenzoate + CO + H+ [Bacillus subtilis, Streptomyces sp., Aspergillus japonicus, Penicillium olsonii, Streptomyces sp. FLA / DSM 41951]
Metals and ions: Co2+ (can partly substitute for Mn2+) [Bacillus subtilis]; Co2+ (can partly substitute for Ni2+) [Streptomyces sp.]; Cu2+ (can partly substitute for Mn2+) [Bacillus subtilis]; Cu2+ (required, the copper ion is mainly coordinated by three His residues and a water molecule in a distorted tetrahedral geometry. In a minor form, the metal is penta-coordinated by three His, a glutamate, and an aquo ligand in a trigonal bipyramidal geometry. The major role of the activesite metal ion could be to correctly position the substrate and to stabilize transition states and intermediates rather than to mediate electron transfer) [Aspergillus japonicus]; Cu2+ (required, the major role of the activesite metal ion could be to correctly position the substrate and to stabilize transition states and intermediates rather than to mediate electron transfer) [Penicillium olsonii]; Fe2+ (can partly substitute for Mn2+) [Bacillus subtilis]; Fe2+ (can partly substitute for Ni2+) [Streptomyces sp.]; Mn2+ (can partly substitute for Ni2+) [Streptomyces sp.]; Mn2+ (preferred divalent metal ion) [Bacillus subtilis]; fungal quercetinases appear to exclusively utilize a Cu2+ ion for catalysis [Aspergillus japonicus, Penicillium olsonii]; the bacterial enzyme is capable of using different divalent metal ions for catalysis, with preference Mn2+, Co2+, Fe2+, Ni2+, Cu2+in descending order, suggesting that the redox properties of the metal are relatively unimportant for the catalytic reaction. The major role of the active site metal ion could be to correctly position the substrate and to stabilize transition states and intermediates rather than to mediate electron transfer. The recombinant enzyme is able to exchange its active-site metal ion while retaining catalytic activity [Bacillus subtilis]; the bacterial enzyme is capable of using different divalent metal ions for catalysis, with preference Ni2+, Co2+, Mn2+, Fe2+ in descending order, suggesting that the redox properties of the metal are relatively unimportant for the catalytic reaction. The major role of the active site metal ion could be to correctly position the substrate and to stabilize transition states and intermediates rather than to mediate electron transfer [Streptomyces sp.]; Ni2+ (can partly substitute for Mn2+. Nickel is a poor cofactor.) [Bacillus subtilis]; Ni2+ (preferred divalent metal ion) [Streptomyces sp.]
Function: evolution (the ring-cleaving dioxygenase belongs to the cupin superfamily, characterized by a six-stranded beta-barrel fold and conserved amino acid motifs that provide the 3His or 2- or 3His-1Glu ligand environment of a divalent metal ion. The cupin domain comprises two conserved amino acid motifs with the consensus sequences G(X)5HXH(X)3-4E(X)6G (motif 1) and G(X)5-7PXG(X)2H(X)3N) [Bacillus subtilis, Streptomyces sp., Aspergillus japonicus, Penicillium olsonii]; enzyme-bound quercetin shields the FeII cofactor from interactions with the O2 mimic nitric oxide, tentatively suggesting that the reaction catalyzed by Bacillus (Fe-)quercetinase may proceed without direct interaction of dioxygen and metal ion, overview [Bacillus subtilis]; the mechanism which involves initial electron transfer from the divalent metal to O2, as proposed for the extradiol dioxygenases, requires that a MIII-superoxo state is thermodynamically accessible, overview [Streptomyces sp.]
Localisation: extracellular [Aspergillus japonicus, Penicillium olsonii]
Subunits: homodimer (bicupin domain structure) [Bacillus subtilis, Aspergillus japonicus, Penicillium olsonii]; homodimer (monocupin domain structure) [Streptomyces sp.]
Cloning: expression in Escherichia coli [Bacillus subtilis]
Names used: flavonol 2,4-dioxygenase [Bacillus subtilis, Streptomyces sp., Aspergillus japonicus, Penicillium olsonii]; quercetinase [Bacillus subtilis, Streptomyces sp., Aspergillus japonicus, Penicillium olsonii]; type III extradiol dioxygenase [Bacillus subtilis, Streptomyces sp., Aspergillus japonicus, Penicillium olsonii]